Increase, Adenomas/carcinomas (renal tubular)
Key event 713, AOP-Wiki

Level of organisation: Tissue
Organ: renal tubule
Component: object Adenoma (D000236), action increased
Component: object Carcinoma (D002277), action increased
Component: process Carcinoma, Renal Cell (D002292), object Adenoma (D000236), action increased
Upstream events: Increase, Hyperplasia (renal tubular cells); Increase, Hyperplasia (tubular epithelial cells)

Part of:
- Alpha2u-microglobulin cytotoxicity leading to renal tubular adenomas and carcinomas (in male rat) (AOP 105, as adverse outcome)
- Cytotoxicity leading to renal tubular adenomas and carcinomas (in male rat) (AOP 116, as adverse outcome)